potassium nitrate
Homo sapiens, Comparative Toxicogenomics Database, MeSH C023844

Potassium nitrate results in increased expression of mRNA:
- DCLRE1C, FTH1, FTL, HMGB1, HMGB2, PCNA, STMN1 (PMID 15878651)

Potassium nitrate results in decreased expression of mRNA:
- CCDC120, CLK1, SEPTIN7, VEGFA (PMID 15878651)
